Curated chemical-gene interactions, Comparative Toxicogenomics Database
Organism: Ovis aries

The compound results in increased activity of protein:
- CASP3, CASP7 (PMID 21239534)

The compound results in increased expression of mRNA:
- SLC39A14 (PMID 21239534)

Interactions in context:
- [zinc chloride co-treated with pyrithione] inhibits the reaction [the compound results in increased activity of CASP3 protein] (PMID 21239534)
- [zinc chloride co-treated with pyrithione] inhibits the reaction [the compound results in increased activity of CASP7 protein] (PMID 21239534)
- [zinc chloride co-treated with pyrithione] inhibits the reaction [the compound results in increased expression of SLC39A14 mRNA] (PMID 21239534)

Compound: lipopolysaccharide, Escherichia coli O111 B4 (MeSH C440499)
